Operon: ywdF to ung operon
Species: Bacillus subtilis 168
Database: SubtiWiki

Genes in order:
1. ywdF (BSU_37980): unknown
2. ung (BSU_37970): uracil-DNA glycosylase
